Pargyline
Sus scrofa, Comparative Toxicogenomics Database, MeSH D010293

Pargyline analog results in decreased activity of protein:
- MAOB (PMID 33359020)
